HN1L Promotes Triple-Negative Breast Cancer Stem Cells through LEPR-STAT3 Pathway
HN1L Promotes Triple-Negative Breast Cancer Stem Cells through LEPR-STAT3 Pathway. Yi Liu, et al. Stem Cell Reports. 2018 Jan 9;10(1):212-227. PMC5768915, AF1

Automatic matches of the figure's words to Homo sapiens gene names (unchecked): LEPR, FGFR2, STAT3, SOX2, SOX9
Automatic matches of the figure's words to Mus musculus gene names (unchecked): Lepr, Fgfr2, Stat3, Sox2, Sox9
